Reactive oxygen species (ROS) production during steroidogenesis
Oxidative stress and adrenocortical insufficiency. R Prasad, et al. J Endocrinol. 2014 Jun;221(3):R63-R73. PMC4045218, F2

Reactive oxygen species (ROS) production during steroidogenesis. The import of cholesterol from the outer mitochondrial membrane (OMM) to the inner mitochondrial membrane (IMM) is activated by STAR and mediated by the translocator protein (TSPO)-associated multi-component complex. This is followed by cholesterol side-chain cleavage to pregnenolone by P450scc (CYP11A1). The other steps in the steroidogenic pathway are catalysed by cytochrome P450 isoforms in the endoplasmic reticulum (ER). The final step in cortisol synthesis is catalysed by P450c11β (CYP11B1) in the mitochondria, converting 11-deoxycortisol to cortisol. Electron leakage during this process results in ROS production.
